Relations of Homo sapiens RNF139 in Comparative Toxicogenomics Database, through Pathway Commons
Gene-to-gene relations here were derived automatically, often by joining two papers through a shared chemical. They need not mean that one gene acts on the other.

RNF139 is affected by (+)-catechin [PMID 24763279]; 17beta-estradiol [PMID 21453500]; CGP 52608 [PMID 28238834]; Delta(9)-tetrahydrocannabinol [PMID 29691375]; FR900359 [PMID 37730182]; aflatoxin B1 [PMID 27153756]; aflatoxin M1 [PMID 30928695]; diazinon [PMID 22964155]; dicrotophos [PMID 28302478]; doxorubicin [PMID 29803840]; piroxicam [PMID 21858171]; progesterone [PMID 21453500]; testosterone [PMID 33359661]; trichostatin A [PMID 28542535]; urethane [PMID 28818685]; valproic acid [PMID 25979313].
RNF139 is in a complex with RORA.